N(7)-methylguanine-tRNA biosynthesis in Clostridium botulinum (strain 657 / Type Ba4)

Class: tRNA modification

Member: tRNA (guanine-N(7)-)-methyltransferase, gene trmB (CLJ_B0576), UniProt C3L0Q0, EC 2.1.1.33
  guanosine(46) in tRNA + S-adenosyl-L-methionine = N(7)-methylguanosine(46) in tRNA + S-adenosyl-L-homocysteine [RHEA:42708]
  Function: Catalyzes the formation of N(7)-methylguanine at position 46 (m7G46) in tRNA.
  Evidence for the pathway: by sequence model
